Functional enrichment of the black module co-expressed with CLEC1B gene
Identification of STEAP4, EPC1, and CLEC1B as non-invasive candidate biomarkers for hepatocellular carcinoma using integrated bioinformatics analysis. Soheyla Khojand, et al. Biotechnol Rep (Amst). 2026 Jun;50(NA). PMC13019070, F8

Functional enrichment of the black module co-expressed with CLEC1B gene. The analysis shows significant enrichment in processes including regulation of cellular protein localization, regulation of cellular amino acid metabolic process, and RNA modifications. Key enriched pathways identified through KEGG and Reactome include pathways in cancer, PI3K-Akt signaling pathway, bladder, and prostate cancer, apoptosis, and programmed cell death. The interaction between genes is shown using STRING-db with orange highlighted lines

Possible Homo sapiens genes, matched automatically to the figure's text: NFE2L2, GTSE1, GPC3, CDKN2A, SLC7A11, SQSTM1, UBC, MAP2, TJP2, WNT2, CTNNB1, HHIP, TERC, TFG, DLL4, PSMC2, MAFG, PSMC4, PSMD10, TRMT6, SDCBP, FTSJ1, DAPK1, NOP2, INS, LEF1, NTF3, TNN, ANGPT2, FREM2, TEK
